Organism: Homo sapiens
Source: HPMR, subsubclass

Members (16):
- ACKR1, AVPR1A, AVPR1B, AVPR2, GPBAR1, GPER1, GPR139, GPR150, GPR151, GPR160, GPR182, GPR88, NPSR1, OXTR, P2RY8, TPRA1

Category: Vasopressin/oxytocin